MNXR124050: reaction in the MetaNetX namespace

Reaction: glyceraldehyde [side 1] = glyceraldehyde [side 2]
Mass and charge balanced. Transport between compartments.
Compounds:
- glyceraldehyde (MNXM8672; chebi:5445), C3H6O3, charge 0, SMILES O=CC(O)CO

The same reaction in each source database:
- MetaCyc TRANS-RXN0-536: DL-glyceraldehyde [outside] <=> DL-glyceraldehyde [inside]
- ModelSEED rxn42284: CPD0-1551 [outside] = CPD0-1551 [inside]
